Pathway: L-arabinose degradation via L-ribulose
Organism: Escherichia coli (strain K12 / MC4100 / BW2952)

Class: Carbohydrate degradation

Sub-pathway: D-xylulose 5-phosphate from L-arabinose (bacterial route)
Step 1 of 3: L-arabinose isomerase, gene araA (BWG_0058), UniProt C4ZPY5, EC 5.3.1.4
  beta-L-arabinopyranose = L-ribulose [RHEA:14821]
  Cofactors: Mn(2+)
  Function: Catalyzes the conversion of L-arabinose to L-ribulose.
  Evidence for the pathway: by sequence model
Step 2 of 3: Ribulokinase, gene araB (BWG_0059), UniProt C4ZPY6, EC 2.7.1.16
  D-ribulose + ATP = D-ribulose 5-phosphate + ADP + H(+) [RHEA:17601]
  L-ribulose + ATP = L-ribulose 5-phosphate + ADP + H(+) [RHEA:22072]
  Evidence for the pathway: by sequence model
